Chlorquinaldol
Rattus norvegicus, Comparative Toxicogenomics Database, MeSH D002750

Effects on cell and tissue processes:
- Chlorquinaldol results in increased positive regulation of cell death, in Pituitary Gland, Cell Line, Tumor (PMID 31566444)
